Curated chemical-gene interactions, Comparative Toxicogenomics Database (part 5 of 8)
Organism: Homo sapiens

- [NOG protein co-treated with the compound co-treated with dorsomorphin co-treated with 4-(5-benzo(1,3)dioxol-5-yl-4-pyridin-2-yl-1H-imidazol-2-yl)benzamide] results in decreased expression of LRRC34 mRNA (PMID 27188386)
- [NOG protein co-treated with the compound co-treated with dorsomorphin co-treated with 4-(5-benzo(1,3)dioxol-5-yl-4-pyridin-2-yl-1H-imidazol-2-yl)benzamide] results in decreased expression of LRRC3B mRNA (PMID 27188386)
- [NOG protein co-treated with the compound co-treated with dorsomorphin co-treated with 4-(5-benzo(1,3)dioxol-5-yl-4-pyridin-2-yl-1H-imidazol-2-yl)benzamide] results in decreased expression of LSAMP mRNA (PMID 27188386)
- [NOG protein co-treated with the compound co-treated with dorsomorphin co-treated with 4-(5-benzo(1,3)dioxol-5-yl-4-pyridin-2-yl-1H-imidazol-2-yl)benzamide] results in increased expression of LY6K mRNA (PMID 27188386)
- [NOG protein co-treated with the compound co-treated with dorsomorphin co-treated with 4-(5-benzo(1,3)dioxol-5-yl-4-pyridin-2-yl-1H-imidazol-2-yl)benzamide] results in increased expression of LYVE1 mRNA (PMID 27188386)
- [NOG protein co-treated with the compound co-treated with dorsomorphin co-treated with 4-(5-benzo(1,3)dioxol-5-yl-4-pyridin-2-yl-1H-imidazol-2-yl)benzamide] results in increased expression of LZTS1 mRNA (PMID 27188386)
- [NOG protein co-treated with the compound co-treated with dorsomorphin co-treated with 4-(5-benzo(1,3)dioxol-5-yl-4-pyridin-2-yl-1H-imidazol-2-yl)benzamide] results in decreased expression of MAB21L2 mRNA (PMID 27188386)
- [NOG protein co-treated with the compound co-treated with dorsomorphin co-treated with 4-(5-benzo(1,3)dioxol-5-yl-4-pyridin-2-yl-1H-imidazol-2-yl)benzamide] results in increased expression of MACC1 mRNA (PMID 27188386)
- [NOG protein co-treated with the compound co-treated with dorsomorphin co-treated with 4-(5-benzo(1,3)dioxol-5-yl-4-pyridin-2-yl-1H-imidazol-2-yl)benzamide] results in decreased expression of MACROH2A1 mRNA (PMID 27188386)
- [NOG protein co-treated with the compound co-treated with dorsomorphin co-treated with 4-(5-benzo(1,3)dioxol-5-yl-4-pyridin-2-yl-1H-imidazol-2-yl)benzamide] results in increased expression of MAFB mRNA (PMID 27188386)
- [NOG protein co-treated with the compound co-treated with dorsomorphin co-treated with 4-(5-benzo(1,3)dioxol-5-yl-4-pyridin-2-yl-1H-imidazol-2-yl)benzamide] results in increased expression of MAFF mRNA (PMID 27188386)
- [NOG protein co-treated with the compound co-treated with dorsomorphin co-treated with 4-(5-benzo(1,3)dioxol-5-yl-4-pyridin-2-yl-1H-imidazol-2-yl)benzamide] results in increased expression of MAFG mRNA (PMID 27188386)
- [NOG protein co-treated with the compound co-treated with dorsomorphin co-treated with 4-(5-benzo(1,3)dioxol-5-yl-4-pyridin-2-yl-1H-imidazol-2-yl)benzamide] results in increased expression of MAL2 mRNA (PMID 27188386)
- [NOG protein co-treated with the compound co-treated with dorsomorphin co-treated with 4-(5-benzo(1,3)dioxol-5-yl-4-pyridin-2-yl-1H-imidazol-2-yl)benzamide] results in increased expression of MAN1A1 mRNA (PMID 27188386)
- [NOG protein co-treated with the compound co-treated with dorsomorphin co-treated with 4-(5-benzo(1,3)dioxol-5-yl-4-pyridin-2-yl-1H-imidazol-2-yl)benzamide] results in decreased expression of MAN1C1 mRNA (PMID 27188386)
- [NOG protein co-treated with the compound co-treated with dorsomorphin co-treated with 4-(5-benzo(1,3)dioxol-5-yl-4-pyridin-2-yl-1H-imidazol-2-yl)benzamide] results in increased expression of MAP1A mRNA (PMID 27188386)
- [NOG protein co-treated with the compound co-treated with dorsomorphin co-treated with 4-(5-benzo(1,3)dioxol-5-yl-4-pyridin-2-yl-1H-imidazol-2-yl)benzamide] results in decreased expression of MAP2K6 mRNA (PMID 27188386)
- [NOG protein co-treated with the compound co-treated with dorsomorphin co-treated with 4-(5-benzo(1,3)dioxol-5-yl-4-pyridin-2-yl-1H-imidazol-2-yl)benzamide] results in increased expression of MAP3K14 mRNA (PMID 27188386)
- [NOG protein co-treated with the compound co-treated with dorsomorphin co-treated with 4-(5-benzo(1,3)dioxol-5-yl-4-pyridin-2-yl-1H-imidazol-2-yl)benzamide] results in increased expression of MAP3K5 mRNA (PMID 27188386)
- [NOG protein co-treated with the compound co-treated with dorsomorphin co-treated with 4-(5-benzo(1,3)dioxol-5-yl-4-pyridin-2-yl-1H-imidazol-2-yl)benzamide] results in increased expression of MAP4 mRNA (PMID 27188386)
- [NOG protein co-treated with the compound co-treated with dorsomorphin co-treated with 4-(5-benzo(1,3)dioxol-5-yl-4-pyridin-2-yl-1H-imidazol-2-yl)benzamide] results in decreased expression of MAP6 mRNA (PMID 27188386)
- [NOG protein co-treated with the compound co-treated with dorsomorphin co-treated with 4-(5-benzo(1,3)dioxol-5-yl-4-pyridin-2-yl-1H-imidazol-2-yl)benzamide] results in decreased expression of MAP7 mRNA (PMID 27188386)
- [NOG protein co-treated with the compound co-treated with dorsomorphin co-treated with 4-(5-benzo(1,3)dioxol-5-yl-4-pyridin-2-yl-1H-imidazol-2-yl)benzamide] results in decreased expression of MAPK10 mRNA (PMID 27188386)
- [NOG protein co-treated with the compound co-treated with dorsomorphin co-treated with 4-(5-benzo(1,3)dioxol-5-yl-4-pyridin-2-yl-1H-imidazol-2-yl)benzamide] results in increased expression of MARVELD3 mRNA (PMID 27188386)
- [NOG protein co-treated with the compound co-treated with dorsomorphin co-treated with 4-(5-benzo(1,3)dioxol-5-yl-4-pyridin-2-yl-1H-imidazol-2-yl)benzamide] results in increased expression of MAST4 mRNA (PMID 27188386)
- [NOG protein co-treated with the compound co-treated with dorsomorphin co-treated with 4-(5-benzo(1,3)dioxol-5-yl-4-pyridin-2-yl-1H-imidazol-2-yl)benzamide] results in increased expression of MBD2 mRNA (PMID 27188386)
- [NOG protein co-treated with the compound co-treated with dorsomorphin co-treated with 4-(5-benzo(1,3)dioxol-5-yl-4-pyridin-2-yl-1H-imidazol-2-yl)benzamide] results in increased expression of MBNL3 mRNA (PMID 27188386)
- [NOG protein co-treated with the compound co-treated with dorsomorphin co-treated with 4-(5-benzo(1,3)dioxol-5-yl-4-pyridin-2-yl-1H-imidazol-2-yl)benzamide] results in increased expression of MBOAT1 mRNA (PMID 27188386)
- [NOG protein co-treated with the compound co-treated with dorsomorphin co-treated with 4-(5-benzo(1,3)dioxol-5-yl-4-pyridin-2-yl-1H-imidazol-2-yl)benzamide] results in increased expression of MCC mRNA (PMID 27188386)
- [NOG protein co-treated with the compound co-treated with dorsomorphin co-treated with 4-(5-benzo(1,3)dioxol-5-yl-4-pyridin-2-yl-1H-imidazol-2-yl)benzamide] results in decreased expression of MCM7 mRNA (PMID 27188386)
- [NOG protein co-treated with the compound co-treated with dorsomorphin co-treated with 4-(5-benzo(1,3)dioxol-5-yl-4-pyridin-2-yl-1H-imidazol-2-yl)benzamide] results in increased expression of MCOLN3 mRNA (PMID 27188386)
- [NOG protein co-treated with the compound co-treated with dorsomorphin co-treated with 4-(5-benzo(1,3)dioxol-5-yl-4-pyridin-2-yl-1H-imidazol-2-yl)benzamide] results in increased expression of MCTP1 mRNA (PMID 27188386)
- [NOG protein co-treated with the compound co-treated with dorsomorphin co-treated with 4-(5-benzo(1,3)dioxol-5-yl-4-pyridin-2-yl-1H-imidazol-2-yl)benzamide] results in increased expression of MDM2 mRNA (PMID 27188386)
- [NOG protein co-treated with the compound co-treated with dorsomorphin co-treated with 4-(5-benzo(1,3)dioxol-5-yl-4-pyridin-2-yl-1H-imidazol-2-yl)benzamide] results in increased expression of ME1 mRNA (PMID 27188386)
- [NOG protein co-treated with the compound co-treated with dorsomorphin co-treated with 4-(5-benzo(1,3)dioxol-5-yl-4-pyridin-2-yl-1H-imidazol-2-yl)benzamide] results in decreased expression of MEGF10 mRNA (PMID 27188386)
- [NOG protein co-treated with the compound co-treated with dorsomorphin co-treated with 4-(5-benzo(1,3)dioxol-5-yl-4-pyridin-2-yl-1H-imidazol-2-yl)benzamide] results in decreased expression of MEIOB mRNA (PMID 27188386)
- [NOG protein co-treated with the compound co-treated with dorsomorphin co-treated with 4-(5-benzo(1,3)dioxol-5-yl-4-pyridin-2-yl-1H-imidazol-2-yl)benzamide] results in decreased expression of MELTF mRNA (PMID 27188386)
- [NOG protein co-treated with the compound co-treated with dorsomorphin co-treated with 4-(5-benzo(1,3)dioxol-5-yl-4-pyridin-2-yl-1H-imidazol-2-yl)benzamide] results in increased expression of MEOX1 mRNA (PMID 27188386)
- [NOG protein co-treated with the compound co-treated with dorsomorphin co-treated with 4-(5-benzo(1,3)dioxol-5-yl-4-pyridin-2-yl-1H-imidazol-2-yl)benzamide] results in decreased expression of MFAP3L mRNA (PMID 27188386)
- [NOG protein co-treated with the compound co-treated with dorsomorphin co-treated with 4-(5-benzo(1,3)dioxol-5-yl-4-pyridin-2-yl-1H-imidazol-2-yl)benzamide] results in increased expression of MFAP5 mRNA (PMID 27188386)
- [NOG protein co-treated with the compound co-treated with dorsomorphin co-treated with 4-(5-benzo(1,3)dioxol-5-yl-4-pyridin-2-yl-1H-imidazol-2-yl)benzamide] results in decreased expression of MFNG mRNA (PMID 27188386)
- [NOG protein co-treated with the compound co-treated with dorsomorphin co-treated with 4-(5-benzo(1,3)dioxol-5-yl-4-pyridin-2-yl-1H-imidazol-2-yl)benzamide] results in decreased expression of MGARP mRNA (PMID 27188386)
- [NOG protein co-treated with the compound co-treated with dorsomorphin co-treated with 4-(5-benzo(1,3)dioxol-5-yl-4-pyridin-2-yl-1H-imidazol-2-yl)benzamide] results in decreased expression of MIF4GD mRNA (PMID 27188386)
- [NOG protein co-treated with the compound co-treated with dorsomorphin co-treated with 4-(5-benzo(1,3)dioxol-5-yl-4-pyridin-2-yl-1H-imidazol-2-yl)benzamide] results in decreased expression of MIR124-2HG mRNA (PMID 27188386)
- [NOG protein co-treated with the compound co-treated with dorsomorphin co-treated with 4-(5-benzo(1,3)dioxol-5-yl-4-pyridin-2-yl-1H-imidazol-2-yl)benzamide] results in decreased expression of MIR210HG mRNA (PMID 27188386)
- [NOG protein co-treated with the compound co-treated with dorsomorphin co-treated with 4-(5-benzo(1,3)dioxol-5-yl-4-pyridin-2-yl-1H-imidazol-2-yl)benzamide] results in increased expression of MIR22HG mRNA (PMID 27188386)
- [NOG protein co-treated with the compound co-treated with dorsomorphin co-treated with 4-(5-benzo(1,3)dioxol-5-yl-4-pyridin-2-yl-1H-imidazol-2-yl)benzamide] results in increased expression of MITF mRNA (PMID 27188386)
- [NOG protein co-treated with the compound co-treated with dorsomorphin co-treated with 4-(5-benzo(1,3)dioxol-5-yl-4-pyridin-2-yl-1H-imidazol-2-yl)benzamide] results in decreased expression of MMAB mRNA (PMID 27188386)
- [NOG protein co-treated with the compound co-treated with dorsomorphin co-treated with 4-(5-benzo(1,3)dioxol-5-yl-4-pyridin-2-yl-1H-imidazol-2-yl)benzamide] results in increased expression of MMP14 mRNA (PMID 27188386)
- [NOG protein co-treated with the compound co-treated with dorsomorphin co-treated with 4-(5-benzo(1,3)dioxol-5-yl-4-pyridin-2-yl-1H-imidazol-2-yl)benzamide] results in increased expression of MNX1 mRNA (PMID 27188386)
- [NOG protein co-treated with the compound co-treated with dorsomorphin co-treated with 4-(5-benzo(1,3)dioxol-5-yl-4-pyridin-2-yl-1H-imidazol-2-yl)benzamide] results in increased expression of MPZL2 mRNA (PMID 27188386)
- [NOG protein co-treated with the compound co-treated with dorsomorphin co-treated with 4-(5-benzo(1,3)dioxol-5-yl-4-pyridin-2-yl-1H-imidazol-2-yl)benzamide] results in increased expression of MRGPRF mRNA (PMID 27188386)
- [NOG protein co-treated with the compound co-treated with dorsomorphin co-treated with 4-(5-benzo(1,3)dioxol-5-yl-4-pyridin-2-yl-1H-imidazol-2-yl)benzamide] results in increased expression of MRPL4 mRNA (PMID 27188386)
- [NOG protein co-treated with the compound co-treated with dorsomorphin co-treated with 4-(5-benzo(1,3)dioxol-5-yl-4-pyridin-2-yl-1H-imidazol-2-yl)benzamide] results in decreased expression of MSRB3 mRNA (PMID 27188386)
- [NOG protein co-treated with the compound co-treated with dorsomorphin co-treated with 4-(5-benzo(1,3)dioxol-5-yl-4-pyridin-2-yl-1H-imidazol-2-yl)benzamide] results in increased expression of MSX1 mRNA (PMID 27188386)
- [NOG protein co-treated with the compound co-treated with dorsomorphin co-treated with 4-(5-benzo(1,3)dioxol-5-yl-4-pyridin-2-yl-1H-imidazol-2-yl)benzamide] results in increased expression of MSX2 mRNA (PMID 27188386)
- [NOG protein co-treated with the compound co-treated with dorsomorphin co-treated with 4-(5-benzo(1,3)dioxol-5-yl-4-pyridin-2-yl-1H-imidazol-2-yl)benzamide] results in increased expression of MT1E mRNA (PMID 27188386)
- [NOG protein co-treated with the compound co-treated with dorsomorphin co-treated with 4-(5-benzo(1,3)dioxol-5-yl-4-pyridin-2-yl-1H-imidazol-2-yl)benzamide] results in increased expression of MT1F mRNA (PMID 27188386)
- [NOG protein co-treated with the compound co-treated with dorsomorphin co-treated with 4-(5-benzo(1,3)dioxol-5-yl-4-pyridin-2-yl-1H-imidazol-2-yl)benzamide] results in increased expression of MT1G mRNA (PMID 27188386)
- [NOG protein co-treated with the compound co-treated with dorsomorphin co-treated with 4-(5-benzo(1,3)dioxol-5-yl-4-pyridin-2-yl-1H-imidazol-2-yl)benzamide] results in increased expression of MT1H mRNA (PMID 27188386)
- [NOG protein co-treated with the compound co-treated with dorsomorphin co-treated with 4-(5-benzo(1,3)dioxol-5-yl-4-pyridin-2-yl-1H-imidazol-2-yl)benzamide] results in increased expression of MT1HL1 mRNA (PMID 27188386)
- [NOG protein co-treated with the compound co-treated with dorsomorphin co-treated with 4-(5-benzo(1,3)dioxol-5-yl-4-pyridin-2-yl-1H-imidazol-2-yl)benzamide] results in increased expression of MT1X mRNA (PMID 27188386)
- [NOG protein co-treated with the compound co-treated with dorsomorphin co-treated with 4-(5-benzo(1,3)dioxol-5-yl-4-pyridin-2-yl-1H-imidazol-2-yl)benzamide] results in increased expression of MT2A mRNA (PMID 27188386)
- [NOG protein co-treated with the compound co-treated with dorsomorphin co-treated with 4-(5-benzo(1,3)dioxol-5-yl-4-pyridin-2-yl-1H-imidazol-2-yl)benzamide] results in decreased expression of MTSS1 mRNA (PMID 27188386)
- [NOG protein co-treated with the compound co-treated with dorsomorphin co-treated with 4-(5-benzo(1,3)dioxol-5-yl-4-pyridin-2-yl-1H-imidazol-2-yl)benzamide] results in increased expression of MUC15 mRNA (PMID 27188386)
- [NOG protein co-treated with the compound co-treated with dorsomorphin co-treated with 4-(5-benzo(1,3)dioxol-5-yl-4-pyridin-2-yl-1H-imidazol-2-yl)benzamide] results in decreased expression of MYCL mRNA (PMID 27188386)
- [NOG protein co-treated with the compound co-treated with dorsomorphin co-treated with 4-(5-benzo(1,3)dioxol-5-yl-4-pyridin-2-yl-1H-imidazol-2-yl)benzamide] results in increased expression of MYCT1 mRNA (PMID 27188386)
- [NOG protein co-treated with the compound co-treated with dorsomorphin co-treated with 4-(5-benzo(1,3)dioxol-5-yl-4-pyridin-2-yl-1H-imidazol-2-yl)benzamide] results in decreased expression of MYLK mRNA (PMID 27188386)
- [NOG protein co-treated with the compound co-treated with dorsomorphin co-treated with 4-(5-benzo(1,3)dioxol-5-yl-4-pyridin-2-yl-1H-imidazol-2-yl)benzamide] results in increased expression of MYO10 mRNA (PMID 27188386)
- [NOG protein co-treated with the compound co-treated with dorsomorphin co-treated with 4-(5-benzo(1,3)dioxol-5-yl-4-pyridin-2-yl-1H-imidazol-2-yl)benzamide] results in increased expression of MYO1D mRNA (PMID 27188386)
- [NOG protein co-treated with the compound co-treated with dorsomorphin co-treated with 4-(5-benzo(1,3)dioxol-5-yl-4-pyridin-2-yl-1H-imidazol-2-yl)benzamide] results in increased expression of MYOF mRNA (PMID 27188386)
- [NOG protein co-treated with the compound co-treated with dorsomorphin co-treated with 4-(5-benzo(1,3)dioxol-5-yl-4-pyridin-2-yl-1H-imidazol-2-yl)benzamide] results in increased expression of N4BP2L2 mRNA (PMID 27188386)
- [NOG protein co-treated with the compound co-treated with dorsomorphin co-treated with 4-(5-benzo(1,3)dioxol-5-yl-4-pyridin-2-yl-1H-imidazol-2-yl)benzamide] results in increased expression of NABP1 mRNA (PMID 27188386)
- [NOG protein co-treated with the compound co-treated with dorsomorphin co-treated with 4-(5-benzo(1,3)dioxol-5-yl-4-pyridin-2-yl-1H-imidazol-2-yl)benzamide] results in decreased expression of NAV1 mRNA (PMID 27188386)
- [NOG protein co-treated with the compound co-treated with dorsomorphin co-treated with 4-(5-benzo(1,3)dioxol-5-yl-4-pyridin-2-yl-1H-imidazol-2-yl)benzamide] results in decreased expression of NCALD mRNA (PMID 27188386)
- [NOG protein co-treated with the compound co-treated with dorsomorphin co-treated with 4-(5-benzo(1,3)dioxol-5-yl-4-pyridin-2-yl-1H-imidazol-2-yl)benzamide] results in decreased expression of NCAM1 mRNA (PMID 27188386)
- [NOG protein co-treated with the compound co-treated with dorsomorphin co-treated with 4-(5-benzo(1,3)dioxol-5-yl-4-pyridin-2-yl-1H-imidazol-2-yl)benzamide] results in decreased expression of NCAN mRNA (PMID 27188386)
- [NOG protein co-treated with the compound co-treated with dorsomorphin co-treated with 4-(5-benzo(1,3)dioxol-5-yl-4-pyridin-2-yl-1H-imidazol-2-yl)benzamide] results in decreased expression of NCOA7 mRNA (PMID 27188386)
- [NOG protein co-treated with the compound co-treated with dorsomorphin co-treated with 4-(5-benzo(1,3)dioxol-5-yl-4-pyridin-2-yl-1H-imidazol-2-yl)benzamide] results in increased expression of NDFIP2 mRNA (PMID 27188386)
- [NOG protein co-treated with the compound co-treated with dorsomorphin co-treated with 4-(5-benzo(1,3)dioxol-5-yl-4-pyridin-2-yl-1H-imidazol-2-yl)benzamide] results in decreased expression of NDP mRNA (PMID 27188386)
- [NOG protein co-treated with the compound co-treated with dorsomorphin co-treated with 4-(5-benzo(1,3)dioxol-5-yl-4-pyridin-2-yl-1H-imidazol-2-yl)benzamide] results in increased expression of NDST4 mRNA (PMID 27188386)
- [NOG protein co-treated with the compound co-treated with dorsomorphin co-treated with 4-(5-benzo(1,3)dioxol-5-yl-4-pyridin-2-yl-1H-imidazol-2-yl)benzamide] results in decreased expression of NDUFB1 mRNA (PMID 27188386)
- [NOG protein co-treated with the compound co-treated with dorsomorphin co-treated with 4-(5-benzo(1,3)dioxol-5-yl-4-pyridin-2-yl-1H-imidazol-2-yl)benzamide] results in increased expression of NEAT1 mRNA (PMID 27188386)
- [NOG protein co-treated with the compound co-treated with dorsomorphin co-treated with 4-(5-benzo(1,3)dioxol-5-yl-4-pyridin-2-yl-1H-imidazol-2-yl)benzamide] results in increased expression of NECTIN4 mRNA (PMID 27188386)
- [NOG protein co-treated with the compound co-treated with dorsomorphin co-treated with 4-(5-benzo(1,3)dioxol-5-yl-4-pyridin-2-yl-1H-imidazol-2-yl)benzamide] results in decreased expression of NEFH mRNA (PMID 27188386)
- [NOG protein co-treated with the compound co-treated with dorsomorphin co-treated with 4-(5-benzo(1,3)dioxol-5-yl-4-pyridin-2-yl-1H-imidazol-2-yl)benzamide] results in increased expression of NEFL mRNA (PMID 27188386)
- [NOG protein co-treated with the compound co-treated with dorsomorphin co-treated with 4-(5-benzo(1,3)dioxol-5-yl-4-pyridin-2-yl-1H-imidazol-2-yl)benzamide] results in increased expression of NEFM mRNA (PMID 27188386)
- [NOG protein co-treated with the compound co-treated with dorsomorphin co-treated with 4-(5-benzo(1,3)dioxol-5-yl-4-pyridin-2-yl-1H-imidazol-2-yl)benzamide] results in decreased expression of NEIL2 mRNA (PMID 27188386)
- [NOG protein co-treated with the compound co-treated with dorsomorphin co-treated with 4-(5-benzo(1,3)dioxol-5-yl-4-pyridin-2-yl-1H-imidazol-2-yl)benzamide] results in decreased expression of NEXMIF mRNA (PMID 27188386)
- [NOG protein co-treated with the compound co-treated with dorsomorphin co-treated with 4-(5-benzo(1,3)dioxol-5-yl-4-pyridin-2-yl-1H-imidazol-2-yl)benzamide] results in decreased expression of NF1 mRNA (PMID 27188386)
- [NOG protein co-treated with the compound co-treated with dorsomorphin co-treated with 4-(5-benzo(1,3)dioxol-5-yl-4-pyridin-2-yl-1H-imidazol-2-yl)benzamide] results in decreased expression of NFASC mRNA (PMID 27188386)
- [NOG protein co-treated with the compound co-treated with dorsomorphin co-treated with 4-(5-benzo(1,3)dioxol-5-yl-4-pyridin-2-yl-1H-imidazol-2-yl)benzamide] results in increased expression of NFE2L2 mRNA (PMID 27188386)
- [NOG protein co-treated with the compound co-treated with dorsomorphin co-treated with 4-(5-benzo(1,3)dioxol-5-yl-4-pyridin-2-yl-1H-imidazol-2-yl)benzamide] results in increased expression of NFIB mRNA (PMID 27188386)
- [NOG protein co-treated with the compound co-treated with dorsomorphin co-treated with 4-(5-benzo(1,3)dioxol-5-yl-4-pyridin-2-yl-1H-imidazol-2-yl)benzamide] results in increased expression of NHLH2 mRNA (PMID 27188386)
- [NOG protein co-treated with the compound co-treated with dorsomorphin co-treated with 4-(5-benzo(1,3)dioxol-5-yl-4-pyridin-2-yl-1H-imidazol-2-yl)benzamide] results in decreased expression of NHS mRNA (PMID 27188386)
- [NOG protein co-treated with the compound co-treated with dorsomorphin co-treated with 4-(5-benzo(1,3)dioxol-5-yl-4-pyridin-2-yl-1H-imidazol-2-yl)benzamide] results in increased expression of NIBAN1 mRNA (PMID 27188386)
- [NOG protein co-treated with the compound co-treated with dorsomorphin co-treated with 4-(5-benzo(1,3)dioxol-5-yl-4-pyridin-2-yl-1H-imidazol-2-yl)benzamide] results in increased expression of NIPAL2 mRNA (PMID 27188386)
- [NOG protein co-treated with the compound co-treated with dorsomorphin co-treated with 4-(5-benzo(1,3)dioxol-5-yl-4-pyridin-2-yl-1H-imidazol-2-yl)benzamide] results in decreased expression of NKAIN3 mRNA (PMID 27188386)
- [NOG protein co-treated with the compound co-treated with dorsomorphin co-treated with 4-(5-benzo(1,3)dioxol-5-yl-4-pyridin-2-yl-1H-imidazol-2-yl)benzamide] results in increased expression of NLN mRNA (PMID 27188386)
- [NOG protein co-treated with the compound co-treated with dorsomorphin co-treated with 4-(5-benzo(1,3)dioxol-5-yl-4-pyridin-2-yl-1H-imidazol-2-yl)benzamide] results in decreased expression of NLRX1 mRNA (PMID 27188386)
- [NOG protein co-treated with the compound co-treated with dorsomorphin co-treated with 4-(5-benzo(1,3)dioxol-5-yl-4-pyridin-2-yl-1H-imidazol-2-yl)benzamide] results in increased expression of NME8 mRNA (PMID 27188386)
- [NOG protein co-treated with the compound co-treated with dorsomorphin co-treated with 4-(5-benzo(1,3)dioxol-5-yl-4-pyridin-2-yl-1H-imidazol-2-yl)benzamide] results in increased expression of NMRK1 mRNA (PMID 27188386)
- [NOG protein co-treated with the compound co-treated with dorsomorphin co-treated with 4-(5-benzo(1,3)dioxol-5-yl-4-pyridin-2-yl-1H-imidazol-2-yl)benzamide] results in increased expression of NOCT mRNA (PMID 27188386)
- [NOG protein co-treated with the compound co-treated with dorsomorphin co-treated with 4-(5-benzo(1,3)dioxol-5-yl-4-pyridin-2-yl-1H-imidazol-2-yl)benzamide] results in decreased expression of NOS2 mRNA (PMID 27188386)
- [NOG protein co-treated with the compound co-treated with dorsomorphin co-treated with 4-(5-benzo(1,3)dioxol-5-yl-4-pyridin-2-yl-1H-imidazol-2-yl)benzamide] results in decreased expression of NPHP4 mRNA (PMID 27188386)
- [NOG protein co-treated with the compound co-treated with dorsomorphin co-treated with 4-(5-benzo(1,3)dioxol-5-yl-4-pyridin-2-yl-1H-imidazol-2-yl)benzamide] results in decreased expression of NPRL3 mRNA (PMID 27188386)
- [NOG protein co-treated with the compound co-treated with dorsomorphin co-treated with 4-(5-benzo(1,3)dioxol-5-yl-4-pyridin-2-yl-1H-imidazol-2-yl)benzamide] results in decreased expression of NPTX1 mRNA (PMID 27188386)
- [NOG protein co-treated with the compound co-treated with dorsomorphin co-treated with 4-(5-benzo(1,3)dioxol-5-yl-4-pyridin-2-yl-1H-imidazol-2-yl)benzamide] results in decreased expression of NR2F1-AS1 mRNA (PMID 27188386)
- [NOG protein co-treated with the compound co-treated with dorsomorphin co-treated with 4-(5-benzo(1,3)dioxol-5-yl-4-pyridin-2-yl-1H-imidazol-2-yl)benzamide] results in decreased expression of NR2F1 mRNA (PMID 27188386)
- [NOG protein co-treated with the compound co-treated with dorsomorphin co-treated with 4-(5-benzo(1,3)dioxol-5-yl-4-pyridin-2-yl-1H-imidazol-2-yl)benzamide] results in decreased expression of NR2F2 mRNA (PMID 27188386)
- [NOG protein co-treated with the compound co-treated with dorsomorphin co-treated with 4-(5-benzo(1,3)dioxol-5-yl-4-pyridin-2-yl-1H-imidazol-2-yl)benzamide] results in decreased expression of NRIP3 mRNA (PMID 27188386)
- [NOG protein co-treated with the compound co-treated with dorsomorphin co-treated with 4-(5-benzo(1,3)dioxol-5-yl-4-pyridin-2-yl-1H-imidazol-2-yl)benzamide] results in decreased expression of NRXN3 mRNA (PMID 27188386)
- [NOG protein co-treated with the compound co-treated with dorsomorphin co-treated with 4-(5-benzo(1,3)dioxol-5-yl-4-pyridin-2-yl-1H-imidazol-2-yl)benzamide] results in decreased expression of NSL1 mRNA (PMID 27188386)
- [NOG protein co-treated with the compound co-treated with dorsomorphin co-treated with 4-(5-benzo(1,3)dioxol-5-yl-4-pyridin-2-yl-1H-imidazol-2-yl)benzamide] results in decreased expression of OLFM3 mRNA (PMID 27188386)
- [NOG protein co-treated with the compound co-treated with dorsomorphin co-treated with 4-(5-benzo(1,3)dioxol-5-yl-4-pyridin-2-yl-1H-imidazol-2-yl)benzamide] results in decreased expression of OPLAH mRNA (PMID 27188386)
- [NOG protein co-treated with the compound co-treated with dorsomorphin co-treated with 4-(5-benzo(1,3)dioxol-5-yl-4-pyridin-2-yl-1H-imidazol-2-yl)benzamide] results in decreased expression of OSBPL6 mRNA (PMID 27188386)
- [NOG protein co-treated with the compound co-treated with dorsomorphin co-treated with 4-(5-benzo(1,3)dioxol-5-yl-4-pyridin-2-yl-1H-imidazol-2-yl)benzamide] results in decreased expression of PAMR1 mRNA (PMID 27188386)
- [NOG protein co-treated with the compound co-treated with dorsomorphin co-treated with 4-(5-benzo(1,3)dioxol-5-yl-4-pyridin-2-yl-1H-imidazol-2-yl)benzamide] results in decreased expression of PAPLN mRNA (PMID 27188386)
- [NOG protein co-treated with the compound co-treated with dorsomorphin co-treated with 4-(5-benzo(1,3)dioxol-5-yl-4-pyridin-2-yl-1H-imidazol-2-yl)benzamide] results in decreased expression of PAX6 mRNA (PMID 27188386)
- [NOG protein co-treated with the compound co-treated with dorsomorphin co-treated with 4-(5-benzo(1,3)dioxol-5-yl-4-pyridin-2-yl-1H-imidazol-2-yl)benzamide] results in decreased expression of PAXIP1-DT mRNA (PMID 27188386)
- [NOG protein co-treated with the compound co-treated with dorsomorphin co-treated with 4-(5-benzo(1,3)dioxol-5-yl-4-pyridin-2-yl-1H-imidazol-2-yl)benzamide] results in decreased expression of PCDH18 mRNA (PMID 27188386)
- [NOG protein co-treated with the compound co-treated with dorsomorphin co-treated with 4-(5-benzo(1,3)dioxol-5-yl-4-pyridin-2-yl-1H-imidazol-2-yl)benzamide] results in decreased expression of PCDH8 mRNA (PMID 27188386)
- [NOG protein co-treated with the compound co-treated with dorsomorphin co-treated with 4-(5-benzo(1,3)dioxol-5-yl-4-pyridin-2-yl-1H-imidazol-2-yl)benzamide] results in decreased expression of PCSK1 mRNA (PMID 27188386)
- [NOG protein co-treated with the compound co-treated with dorsomorphin co-treated with 4-(5-benzo(1,3)dioxol-5-yl-4-pyridin-2-yl-1H-imidazol-2-yl)benzamide] results in decreased expression of PCSK9 mRNA (PMID 27188386)
- [NOG protein co-treated with the compound co-treated with dorsomorphin co-treated with 4-(5-benzo(1,3)dioxol-5-yl-4-pyridin-2-yl-1H-imidazol-2-yl)benzamide] results in decreased expression of PDE10A mRNA (PMID 27188386)
- [NOG protein co-treated with the compound co-treated with dorsomorphin co-treated with 4-(5-benzo(1,3)dioxol-5-yl-4-pyridin-2-yl-1H-imidazol-2-yl)benzamide] results in decreased expression of PDK1 mRNA (PMID 27188386)
- [NOG protein co-treated with the compound co-treated with dorsomorphin co-treated with 4-(5-benzo(1,3)dioxol-5-yl-4-pyridin-2-yl-1H-imidazol-2-yl)benzamide] results in decreased expression of PEX13 mRNA (PMID 27188386)
- [NOG protein co-treated with the compound co-treated with dorsomorphin co-treated with 4-(5-benzo(1,3)dioxol-5-yl-4-pyridin-2-yl-1H-imidazol-2-yl)benzamide] results in decreased expression of PEX2 mRNA (PMID 27188386)
- [NOG protein co-treated with the compound co-treated with dorsomorphin co-treated with 4-(5-benzo(1,3)dioxol-5-yl-4-pyridin-2-yl-1H-imidazol-2-yl)benzamide] results in decreased expression of PGM5 mRNA (PMID 27188386)
- [NOG protein co-treated with the compound co-treated with dorsomorphin co-treated with 4-(5-benzo(1,3)dioxol-5-yl-4-pyridin-2-yl-1H-imidazol-2-yl)benzamide] results in decreased expression of PIERCE2 mRNA (PMID 27188386)
- [NOG protein co-treated with the compound co-treated with dorsomorphin co-treated with 4-(5-benzo(1,3)dioxol-5-yl-4-pyridin-2-yl-1H-imidazol-2-yl)benzamide] results in decreased expression of PIK3R5 mRNA (PMID 27188386)

Compound: mercuric bromide (MeSH C042720)
